Organisms with evidence: Croton stellatopilosus, Botryococcus braunii
Source: PlantCyc 17.0

Reactions in order:
1. 3-methylbut-3-en-1-yl pyrophosphate <=> prenyl pyrophosphate (EC 5.3.3.2)
   enzyme: isopentenyl diphosphate isomerase [Arabidopsis thaliana], encoded by IPP2 (AT3G02780); evidence: PMID 9484444, 18303110. Note: The Arabidopsis thaliana IPP2 gene was heterologously expressed in E. coli. Clarified crude extracts containing IPP2 were shown to possess isopentenyl diphosphate (IPP) isomerase activity, well above background levels. This enzyme allows for the interconversion of IPP with dimethylallyldiphosphate (DMAPP). There is genetic evidence that this protein functions in the mevalonate pathway I (eukaryotes and bacteria) but not the MEP biosynthetic pathway.
   enzyme: isopentenyl-diphosphate delta-isomerase [Arabidopsis thaliana], encoded by IPP2 (AT3G02780); evidence: PMID 9484444, 18303110. Note: The Arabidopsis thaliana IPP2 gene was heterologously expressed in E. coli. Clarified crude extracts containing IPP2 were shown to possess isopentenyl diphosphate (IPP) isomerase activity, well above background levels. This enzyme allows for the interconversion of IPP with dimethylallyldiphosphate (DMAPP). There is genetic evidence that this protein functions in the mevalonate pathway I (eukaryotes and bacteria) but not the MEP biosynthetic pathway.
   enzyme: isopentenyl pyrophosphate isomerase [Capsicum annuum], gene not recorded. Note: The enzyme was isolated by affinity chromatography and purified to homogeneity from Capsicum chromoplasts. In chromoplasts, this protein behaves as an intergral component of the phytoene synthase complex involved in superpathway of carotenoid biosynthesis in plants. The enzyme is devoid of prenyltransferase activity.
   enzyme: isopentenyl diphosphate isomerase [Arabidopsis thaliana], encoded by IPP1 (AT5G16440); evidence: PMID 9484444, 18303110. Note: The Arabidopsis thaliana IPP1 gene was heterologously expressed in E. coli. Clarified crude extracts containing IPP1 were shown to possess isopentenyl diphosphate (IPP) isomerase activity, well above background levels. This enzyme allows for the interconversion of IPP with dimethylallyldiphosphate (DMAPP). There is genetic evidence that this protein functions in the mevalonate pathway I (eukaryotes and bacteria) but not the MEP biosynthetic pathway.
   enzyme: isopentenyl-diphosphate delta-isomerase [Arabidopsis thaliana], encoded by IPP1 (AT5G16440); evidence: PMID 9484444, 18303110. Note: The Arabidopsis thaliana IPP1 gene was heterologously expressed in E. coli. Clarified crude extracts containing IPP1 were shown to possess isopentenyl diphosphate (IPP) isomerase activity, well above background levels. This enzyme allows for the interconversion of IPP with dimethylallyldiphosphate (DMAPP). There is genetic evidence that this protein functions in the mevalonate pathway I (eukaryotes and bacteria) but not the MEP biosynthetic pathway.
2. prenyl pyrophosphate + 3-methylbut-3-en-1-yl pyrophosphate => geranyl pyrophosphate + pyrophosphate (EC 2.5.1.1)
   enzyme: dimethylallyltranstransferase [Arabidopsis thaliana], encoded by FPS1 (AT5G47770); evidence: PMID 8631820, 7858223. Note: The Arabidopsis thaliana gene FPS1 was shown to complement the mutant phenotype of the Saccharomyces cerevisiae mutant strain CC25 which bears a leaky mutation (erg20) preventing the condensation of GPP with IPP to form FPP, resulting in a lethal phenotype. The complementation experiment therefore demonstrates the ability of FPS to catalyze the conversion of GPP into FPP. Moreover, the Arabidopsis gene was also able to complement another S. cerevisiae mutant strain (DD163) where the FPP synthase gene was fully disrupted, showing that the FPS1 catalyzes both IPP condensation steps.
   enzyme: geranylpyrophosphate synthase [Arabidopsis thaliana], encoded by GPPS (AT2G34630); evidence: PMID 11069698. Note: The Arabidopsis thaliana protein encoded by the GPPS gene was expressed in E. coli. Extracts of the bacteria recombinantly expressing the heterologous protein were shown to catalyze the condensation of DMAPP and IPP into GPP. The protein fused to the reporter GFP was shown to localize in the chloroplasts of Arabidopsis leaves. The enzyme was not able to accept any other allylic diphosphate substrates (GPP, FPP, GGPP) for prenyl condensation.
   enzyme: geranyl pyrophosphate synthase [Capsicum annuum], encoded by GGPS1-C; located in plastid; evidence: PMID 1303794, 7888631. Note: The enzyme was isolated by affinity chromatography and purified to homogeneity from Capsicum chromoplasts. It is a homodimeric enzyme. In chromoplasts, this protein behaves as an integral component of the phytoene synthase complex involved in superpathway of carotenoid biosynthesis in plants. The enzyme is devoid of isopentenyl pyrophosphate isomerase activity.
   enzyme: Z,Z-farnesyl pyrophosphate synthase [Solanum habrochaites], encoded by zFPS; evidence: PMID 19155349. Note: A cDNA clone was isolated from the glandular trichomes of Wild tomato Solanum habrochaites. The cDNA encodes a protein that can catalyze the conversion of 3-methylbut-3-en-1-yl pyrophosphate and prenyl pyrophosphate into (2Z,6Z)-farnesyl pyrophosphate. This gene bears homology to kaurene synthases and co-segrgates with SBS (santalene and bergamotene synthase). It is specifically expressed in the trichomes.
   enzyme: geranyl diphosphate synthase [Clarkia breweri], encoded by G-15940; evidence: PMID 11848932, 15031409. Note: GPP synthase (GPPS) catalyzes the synthesis of the C10 monoterpene geranyl diphosphate (GPP) from the C5 compounds isopentenyl diphosphate and dimethylallyl diphosphate. Clarkia breweri has a floral scent rich in monoterpenes and possesses a heterodimeric GPPS similar to the one reported from Mentha x piperita (peppermint). A cDNA encoding the small subunit of the enzyme was isolated from Clarkia breweri and shown to have 45% amino acid sequence identity to the Mentha x piperita GPPS small subunit. The Clarkia breweri small subunit was coexpressed with the large subunit from Mentha x piperita and had geranyl diphosphate synthase activity.
   enzyme: geranyl pyrophosphate synthase [Hevea brasiliensis], encoded by hbgg; evidence: PMID 12531482. Note: A cDNA of Hevea brasiliensis (hggp) was shown to encode for a protein with geranylgeranyl diphosphate synthase activity (GGPP synthase). The protein, expressed in E.coli and purified, has a broad pH profile with a wide optimum range around 8-9. The enzyme is inactive when assayed in metal-free buffer, and the activity is recovered upon addition of Mg2+ or Mn2+ to the reaction mixture (optima: 5 mM and 0.1 mM, respectively). The enzyme is predicted to be targeted to the chloroplast although this assertion has not been experimentally verified.
   enzyme: geranyl pyrophosphate synthase [Mentha x piperita], gene not recorded; inhibited by alendronate, pamidronate, zoledronate (competitive), herbicide 14A, minodronate (competitive), risedronate; evidence: PMID 11733504, 10557273, 14725857. Note: A protein complex with geranylpyrophosphate synthase (GPPS) activity isolated from peppermint (Mentha x piperita) is composed of two subunits: a large subunit resembling geranylgeranyl pyrophosphate synthases, and a small subunit that does not resemble any known prenyltransferases. Neither subunit is active in prenyltransfer catalysis when expressed alone ). The complex was inactive with GPP or farnesyl pyrophosphate (FPP) as cosubstrates and was therefore devoid of FPP and GGPP synthase activity. Although the complex was initially characterized as a heterodimer, a recent study has shown that most (~ 70%) of the catalytic activity coelutes with a heterotetramer (dimer of the heterodimeric form) whilst the heterodimer accounts for the remaining activity (~ 30%). A number of hybrid complexes were generated using the small subunit of GPPS with geranylgeranyldiphosphate synthases from Taxus Canadensis and Abies grandis (which normally forms homodimers). In both cases, the presence of the GPPS small subunit conferred the ability to the hybrid complexes to catalyze mostly the production of GPP from DMAPP and IPP, suggesting that the small subunit serves to bind to and constrict the GGPPS active site cavity, thereby restricting the ability to conduct elongation beyond the C10 stage.
   enzyme: dimethylallyltranstransferase [Artemisia annua], encoded by FPS1. Note: Catalyzes the sequential condensation of isopentenyl pyrophosphate with dimethylallyl pyrophosphate to form geranylpyrophosphate which leads to the final product farnesyl pyrophosphate.
   enzyme: dimethylallyltranstransferase [Arabidopsis thaliana], encoded by FPS2 (AT4G17190); evidence: PMID 8631820
3. geranyl pyrophosphate + 3-methylbut-3-en-1-yl pyrophosphate => (2E,6E)-farnesyl pyrophosphate + pyrophosphate (EC 2.5.1.10)
   enzyme: geranyltranstransferase [Arabidopsis thaliana], encoded by FPS1 (AT5G47770); evidence: PMID 8631820, 7858223. Note: The Arabidopsis thaliana gene FPS1 was shown to complement the mutant phenotype of the Saccharomyces cerevisiae mutant strain CC25 which bears a leaky mutation (erg20) preventing the condensation of GPP with IPP to form FPP, resulting in a lethal phenotype. The complementation experiment therefore demonstrates the ability of FPS to catalyze the conversion of GPP into FPP. Moreover, the Arabidopsis gene was also able to complement another S. cerevisiae mutant strain (DD163) where the FPP synthase gene was fully disrupted, showing that the FPS1 catalyzes both IPP condensation steps.
   enzyme: farnesyl pyrophosphate synthase [Capsicum annuum], encoded by GGPS1-C; located in plastid; evidence: PMID 1303794, 7888631. Note: The enzyme was isolated by affinity chromatography and purified to homogeneity from Capsicum chromoplasts. It is a homodimeric enzyme. In chromoplasts, this protein behaves as an integral component of the phytoene synthase complex involved in superpathway of carotenoid biosynthesis in plants. The enzyme is devoid of isopentenyl pyrophosphate isomerase activity.
   enzyme: farnesyl diphosphate synthase [Solanum lycopersicum], encoded by LeFPS1 (SGN-U313326); evidence: PMID 10938353. Note: A cDNA was isolated from young tomato (Solanum lycopersicum) fruits. The cDNA was cloned and expressed in Escherichia coli where it was tested for farnesyl pyrophosphate synthetase activity in the prescence of geranyl diphosphate and isopentenyl diphosphate. The enzyme catalyzed the formation of farnesol. The molecular weight was determined at 39 kDa. This enzyme is involved in sterol and sesuiterperpene synthesis.
   enzyme: farnesyl diphosphate synthase [Ginkgo biloba], encoded by FPS; evidence: PMID 15528989. Note: The Ginkgo biloba gene FPS was shown to complement the mutant phenotype of the Saccharomyces cerevisiae mutant strain CC25 which bears a leaky mutation (erg20) preventing the condensation of GPP with IPP to form FPP, resulting in a lethal phenotype. The complementation experiment therefore demonstrates the ability of FPS to catalyze the conversion of GPP into FPP. Although it is postulated that the enzyme also catalyzes EC reaction 2.5.1.1, this has not been experimentally proven. The protein was postulated to be cytosolic.
   enzyme: farnesyl pyrophosphate synthase [Hevea brasiliensis], encoded by hbgg; evidence: PMID 12531482. Note: A cDNA of Hevea brasiliensis (hggp) was shown to encode for a protein with geranylgeranyl diphosphate synthase activity (GGPP synthase). The protein, expressed in E.coli and purified, has a broad pH profile with a wide optimum range around 8-9. The enzyme is inactive when assayed in metal-free buffer, and the activity is recovered upon addition of Mg2+ or Mn2+ to the reaction mixture (optima: 5 mM and 0.1 mM, respectively). The enzyme is predicted to be targeted to the chloroplast although this assertion has not been experimentally verified.
   enzyme: geranyltranstransferase [Arabidopsis thaliana], encoded by FPS2 (AT4G17190); evidence: PMID 8631820
4. (2E,6E)-farnesyl pyrophosphate => (S)-β-bisabolene + pyrophosphate (EC 4.2.3.55)
   enzyme: santalene synthase [Santalum austrocaledonicum], encoded by SSy; evidence: PMID 21454632. Note: A cDNA clone was isolated from Santalum austrocaledonicum xylem EST library. The cDNA was recombinantly expressed in E.coli and the expressed protein was biochemically characterized. The gene named SauSSy encoded a terpene synthase which is orthologous to santalene synthase of Santalum album. The enzyme converts (2E,6E)-farnesyl diphosphate to (+)-α-santalene, (-)-β-santalene, (-)-exo-α-bergamotene and (S)-β-bisabolene.
   enzyme: (-)-β-bisabolene synthase [Abies grandis], encoded by f-δsel1 (AG4); evidence: PMID 9442047. Note: δ-Selinene synthase is primarily involved in the biosynthesis of sesquiterpenes in Abies grandis (Grand Fir) but has been shown to produce a range of monoterpenes when incubated in the presence of geranyl diphosphate. Sesquiterpenes detected (in decreasing amounts): (+)-δ-selinene (25.3%), (E,E)-germacrene B (17.4%), guaia-6,9-diene (9.7%), germacrene A (6.7%), (+)-δ-amorphene (6.4%), germacrene C (3.4%), (-)-α-amorphene (2.7%), α-selinene (1.7%), (-)-β-caryophyllene (1.5%), (+)-δ-cadinene (1.4%), (Z,E)-germacrene B (1.3% tentative assignment), seli-3,7(11)-diene (1.2%), (-)-germacrene D (0.8%), α-humulene (0.7%), (S)-β-bisabolene (0.7%), sibirene (0.7%), α-guaiene (0.2%), (+)-α-cadinene (0.2%), α-ylangene (0.1%) and α-copaene (0.1%). Several additional unknown sesquiterpenes were detected in minor amounts (less than 1%). Monoterpenes detected (in decreasing amounts): (4S)-limonene (41.2%), (Z)-β-ocimene (22.4%), β-myrcene (15.1%), terpinolene (9.3%), (E)-β-ocimene (6.0%), α-terpinene (3.6%), γ-terpinene (2.4%) and several others detected in minor amounts (less than 1%).
   enzyme: (S)-beta-macrocarpene synthase, encoded by Zm00001eb412960, Zm00001eb412980
   enzyme: (S)-beta-bisabolene synthase, encoded by Zm00001eb412970, Zm00001eb412990
   enzyme: (S)-beta-bisabolene synthase [Zea mays], gene not recorded (protein Zm00001d024211_P001)
   enzyme: (-)-β-bisabolene synthase [Abies grandis], encoded by f-γhum (AG5); evidence: PMID 9442047. Note: γ-Humulene synthase is primarily involved in the biosynthesis of sesquiterpenes in Abies grandis (Grand Fir) but has been shown to produce a range of monoterpenes when incubated in the presence of geranyl diphosphate. Sesquiterpenes detected (in decreasing amounts): γ-humulene (28.6%), sibirene (15.1%), longifolene (11.8%), β-himachalene (7.2%), γ-himachalene (5.8%), α-himachalene (4.8%), (S)-β-bisabolene (3.9%), α-longipinene (3.4%), (+)-sativene (3.1%), α-ylangene (2.7%), β-gurjunene (2.0%), (E) γ-bisabolene (1.9%), β-longipinene (1.5%), (E)-β-farnesene (1.3%). A large number of sesquiterpenes produced in small amounts were also detected: α-cubebene (0.9%), (+)-δ-amorphene (0.5%), (-)-α-amorphene (0.5%), β-ylangene (0.3%), longicyclene (0.2%), α-cubebene (0.1%), (-)-β-cubebene (0.1%), α-copaene (0.1%), (Z,E)-germacrene B (0.1%), and cyclosativene (<0.1%). Twenty-six additional sesquiterpenes in amounts below 1% were detected. Monoterpenes detected (in decreasing amounts): (4S)-limonene (65%), terpinolene (21%), β-myrcene (9%), (E)-β-ocimene (5%) and several other detected in minor amounts (less than 1%).
   enzyme: santalene synthase [Santalum album], encoded by SSy; evidence: PMID 21454632. Note: A cDNA clone was isolated from Santalum album xylem EST library. The cDNA encodes for a terpene synthase (TPS).It encoded a 569 amino acid protein with 56% identity to a previously isolated TPS. The recombinant protein was characterized for biochemical properties. The enzyme was incubated with 10 mM Mg2, it converted (2E,6E)-farnesyl diphosphate into (+)-α-santalene, (-)-β-santalene, (-)-exo-α-bergamotene and (S)-β-bisabolene, as well as traces of α- and β-farnesene. SaSSy is uniquely able to accommodate both transoid and cisoid isomers of FPP.
   enzyme: (-)-β-bisabolene synthase [Arabidopsis thaliana], encoded by AT5G44630; located in cytosol; evidence: PMID 15918888. Note: The terpene synthase coded by AT5G44630 in Arabidopsis thaliana produces a large number of volatile sesquiterpenes from farnesyl diphosphate. The variety of products can be accounted for by rearrangements in unstable intermediates. The major products are (+)-α-barbatene and (+)-thujopsene, while 11 other identified compounds and a number of unidentified compounds are also produced.
   enzyme: β-bisabolene synthase [Arabidopsis thaliana], encoded by AT5G44630; located in cytosol; evidence: PMID 15918888. Note: The terpene synthase coded by AT5G44630 in Arabidopsis thaliana produces a large number of volatile sesquiterpenes from farnesyl diphosphate. The variety of products can be accounted for by rearrangements in unstable intermediates. The major products are (+)-α-barbatene and (+)-thujopsene, while 11 other identified compounds and a number of unidentified compounds are also produced.
   enzyme: (S)-β-macrocarpene synthase [Zea mays], encoded by TPS6; evidence: PMID 18524777. Note: Two genes, TPS6 and TPS 11, were isolated from Zea mays. These genes encode very similar sesquiterpene synthases that produce (S)-β-bisabolene, a common monocyclic sesquiterpene, and (S)-β-macrocarpene, an uncommon bicyclic olefin. Both genes were cloned and expressed in Escherichia coli, and the recombinant proteins were partially purified. The partially-purified enzymes were incubated with the potential substrates GPP, FPP, and GGPP. In the presence of FPP, the major product was (S)-β-macrocarpene. In the presence of GPP, the main products were β-myrcene and (3S)-linalool, but these products were produced at a lower velocity. The formation of (S)-β-macrocarpene proceeds via a neutral β-bisabolene intermediate and requires reprotonation by a proton that may ultimately be abstracted from water. This reprotonation is dependent on the pH and the presence of a Mg2+ cofactor. A highly conserved tyrosine residue in the active center of the enzymes is important for the protonation process.
   enzyme: (-)-β-bisabolene synthase [Zea mays], encoded by TPS10; evidence: PMID 16418295. Note: A gene with sequence similarities with terpene synthases from other species was isolated from a maize ESTs library. The gene was introduced into Arabidopsis thaliana (which does not normally release volatile terpenes at the rosette stage) for analysis of mixture of sesquiterpenes produced by the gene product. The enzyme encoded by the maize TPS10 was thereby shown to produce (in decreasing quantities): (E)-β-farnesene, (-)-endo-α-bergamotene, β-sesquiphellandrene, (S)-β-bisabolene, α-zingiberene and sesquisabinene. The gene was also heterologously expressed in Escherichia coli, where it was shown to produce the same mixture of sesquiterpenes.
5. (2E,6E)-farnesyl pyrophosphate => (E) γ-bisabolene + pyrophosphate (EC 4.2.3.59)
   enzyme: γ-bisabolene synthase [Abies grandis], encoded by f-γhum (AG5); evidence: PMID 9442047. Note: γ-Humulene synthase is primarily involved in the biosynthesis of sesquiterpenes in Abies grandis (Grand Fir) but has been shown to produce a range of monoterpenes when incubated in the presence of geranyl diphosphate. Sesquiterpenes detected (in decreasing amounts): γ-humulene (28.6%), sibirene (15.1%), longifolene (11.8%), β-himachalene (7.2%), γ-himachalene (5.8%), α-himachalene (4.8%), (S)-β-bisabolene (3.9%), α-longipinene (3.4%), (+)-sativene (3.1%), α-ylangene (2.7%), β-gurjunene (2.0%), (E) γ-bisabolene (1.9%), β-longipinene (1.5%), (E)-β-farnesene (1.3%). A large number of sesquiterpenes produced in small amounts were also detected: α-cubebene (0.9%), (+)-δ-amorphene (0.5%), (-)-α-amorphene (0.5%), β-ylangene (0.3%), longicyclene (0.2%), α-cubebene (0.1%), (-)-β-cubebene (0.1%), α-copaene (0.1%), (Z,E)-germacrene B (0.1%), and cyclosativene (<0.1%). Twenty-six additional sesquiterpenes in amounts below 1% were detected. Monoterpenes detected (in decreasing amounts): (4S)-limonene (65%), terpinolene (21%), β-myrcene (9%), (E)-β-ocimene (5%) and several other detected in minor amounts (less than 1%).
   enzyme: (E)-γ-bisabolene synthase [Pseudotsuga menziesii], encoded by TPS3; evidence: PMID 15921711. Note: Several cDNAs encoding terpene synthases (TPS) were isolated from a Pseudotsuga menziesii (Douglas fir) cDNA library. One of those, named TPS3, encoded a sesqui-TPS of the conifer tps-d3 subfamily. The gene has been cloned and expressed in E. coli. When incubated with (2E,6E)-farnesyl diphosphate the recombinant protein produced one main product. The best MS library match for the product was (Z) γ-bisabolene However, retention time matching with an authentic standard did not provide a good fit. The Kovat’s Index value was calculated to be 1530.70, which closely matches (E) γ-bisabolene. Thus, it has been proposed that TPS3 encodes a (E)-γ-bisabolene synthase.
   enzyme: γ-bisabolene synthase [Vitis vinifera], encoded by VvPNbCur; evidence: PMID 20964856. Note: VvPNbCur is a terpene synthase enzyme found in the Pinot Noir variety of wine grapes. In vitro assays revealed that this enzyme makes a variety of products when incubated with isoprenoid precusors such as FPP. (-)-β-curcumene (22%) is the most prevalent reaction product, followed by (E) γ-bisabolene (18%), (+)-isoitalicene (16%), and (-)-α-bisabolol (14%). Several other minor products were also produced by VvPNbCur, including (S)-β-bisabolene (7%), (+)-epi-β-santalene (7%), (E)-β-farnesene (3 %), γ-curcumene (3%), and (Z)-α-bergomotene. Three unknown compounds were also produced at small levels, each accounting for 5% or less of the total accumulation of compounds.
   follows step 3
6. (2E,6E)-farnesyl pyrophosphate => (E)-α-bisabolene + pyrophosphate (EC 4.2.3.38)
   enzyme: (E)-α-bisabolene synthase [Abies grandis], encoded by f-γhum (AG5); evidence: PMID 9442047. Note: γ-Humulene synthase is primarily involved in the biosynthesis of sesquiterpenes in Abies grandis (Grand Fir) but has been shown to produce a range of monoterpenes when incubated in the presence of geranyl diphosphate. Sesquiterpenes detected (in decreasing amounts): γ-humulene (28.6%), sibirene (15.1%), longifolene (11.8%), β-himachalene (7.2%), γ-himachalene (5.8%), α-himachalene (4.8%), (S)-β-bisabolene (3.9%), α-longipinene (3.4%), (+)-sativene (3.1%), α-ylangene (2.7%), β-gurjunene (2.0%), (E) γ-bisabolene (1.9%), β-longipinene (1.5%), (E)-β-farnesene (1.3%). A large number of sesquiterpenes produced in small amounts were also detected: α-cubebene (0.9%), (+)-δ-amorphene (0.5%), (-)-α-amorphene (0.5%), β-ylangene (0.3%), longicyclene (0.2%), α-cubebene (0.1%), (-)-β-cubebene (0.1%), α-copaene (0.1%), (Z,E)-germacrene B (0.1%), and cyclosativene (<0.1%). Twenty-six additional sesquiterpenes in amounts below 1% were detected. Monoterpenes detected (in decreasing amounts): (4S)-limonene (65%), terpinolene (21%), β-myrcene (9%), (E)-β-ocimene (5%) and several other detected in minor amounts (less than 1%).
   enzyme: (E)-α-bisabolene synthase [Picea abies], encoded by TPS-Bis; evidence: PMID 15310829. Note: A cDNA clone was isolated from the shoots of Norway spruce (Picea abies L. Karst) seedlings. The cDNA cloned and expressed into E. coli where was tested for its terpene synthase activity in the presence of geranyl pyrophosphate, (2E,6E)-farnesyl pyrophosphate and geranylgeranyl pyrophosphate. Of the three tested substrates, only (2E,6E)-farnesyl pyrophosphate amounted any detectable product. The enzyme catalyzed the formation of a single compound: (E)-α-bisabolene.
   enzyme: (E)-α-bisabolene synthase [Abies grandis], encoded by f-Eαbis; evidence: PMID 9618485. Note: (E)-α-Bisabolene synthase is almost exclusively involved in the biosynthesis of the sesquiterpene (E)-α-bisabolene in Abies grandis (Grand Fir). Although the enzyme has been shown to be able to catalyze the cyclization of both geranyl pyrophosphate (GDP) and (2E,6E)-farnesyl pyrophosphate (FDP), producing (4R)-limonene and (E)-α-bisabolene, respectively. However, its cytosolic location (presumed owing to the absence of plastidic targeting sequence) suggests that in vivo only FDP is a likely substrate as GDP is found in plastids. The activity of the enzyme requires a divalent cation cofactor such as Mg2+ or Mn2+.
   follows step 3

Genes (25): IPP2, IPP1, FPS1, GPPS, GGPS1-C, zFPS, G-15940, hbgg, FPS2, LeFPS1, FPS, SSy, f-δsel1, Zm00001eb412960, Zm00001eb412970, f-γhum, AT5G44630, TPS6, TPS10, Zm00001eb412980, Zm00001eb412990, TPS3, VvPNbCur, TPS-Bis, f-Eαbis

Pathway name: bisabolene biosynthesis (engineered)

Identifier: PWY-7102
Pathway class: Sesquiterpenoid Degradation
Linked pathways: (E)-α-bisabolene -> (E)-α-bisabolene
Expected taxonomic range: Eukaryota; Pseudomonadota
References: PMID 21952217, 22895337, 9618485

Summary:
Background There is a growing need to find renewable biologically produced compounds as replacements for petroleum-based fuels. Due to the branched and ringed structures found in their hydrocarbon chain, isoprenoid compounds have great potential to serve as biofuels. The branching improves the cetane number and the C15 isoprenoid bisabolane has a cetane number of 52. The cetane number is a unit that measures the combustion attributes of diesel with a value between 40-60 being optimal. Bisabolane can be produced commercially via a hybrid method, a microbial process is used to generate bisabolene which is then chemically reduced to bisabolane [PMID 21952217]. Like other isoprenoid based biofuels, bisabolene is derived from the C5 precursors, isopentenyl pyrophosphate (IPP) and dimethyl alleyl diphosphate (DMAPP). These two compounds are derived from two distinct pathways: the mevalonate pathway I (MVA) and the methylerythritol phosphate pathway (MEP), also known as deoxyxylulose pathway.The MVA pathway is more energetically favorable than the MEP pathway as it generates protons which can be used to generate ATP, and does not require an input of ATP per se. About this Pathway The mevalonate pathway I and methylerythritol phosphate pathway in Saccharomyces cerevisiae and E.coli respectively, have been deregulated to overexpress the relevant isoprenoid precursors "Isopentenyl diphosphate (IPP) and dimethylallyl diphosphate (DMAPP) [PMID 22895337]. These are precursors to E,E farnesyl diphosphate which is converted to bisabolene via (E)-α-bisabolene synthase, a flux controlling enzyme that was originally identified in Abies grandis [PMID 9618485]. The gene for (E)-α-bisabolene synthase has been engineered into both E. coli and Saccharomyces cerevisiae for the synthetic production of bisabolene [PMID 22895337].
